In Silico Genomic and Metabolic Atlas of Limosilactobacillus reuteri DSM 20016: An Insight into Human Health
In Silico Genomic and Metabolic Atlas of Limosilactobacillus reuteri DSM 20016: An Insight into Human Health. Paisleigh Smythe, et al. Microorganisms. 2022 Jul;10(7):1341. PMC9320016, F15

Pathway modeling the proposed pathway of acetate formation within L. reuteri DSM 20016, including the most likely gene candidates.
